Mir499 (MGI:MGI:3629633)
GO-CAM causal activity model. Organism: Mus musculus.

Annotated activities:
- Mir499 acts causally upstream of or within regulation of gene expression [PMID 19922871]
- Mir499 acts causally upstream of or within cellular response to decreased oxygen levels [PMID 19147652]
- Mir499 acts causally upstream of or within muscle cell development [PMID 19922871]